Pathway figure: The proposed model
Paper: Curcumin Alleviates LPS-Induced Oxidative Stress, Inflammation and Apoptosis in Bovine Mammary Epithelial Cells via the NFE2L2 Signaling Pathway. Ruihua Li, et al. Toxins (Basel). 2021 Mar;13(3):208. PMC7999830, F7
Candidate Homo sapiens genes, from OCR of the figure and alias matching: NFE2L2, HMOX1, IL1B

Caption: Schematic of the proposed model. CUR against LPS-induced oxidative damage in MAC-T cell via decreasing reactive oxygen species (ROS) generation, maintaining the intracellular redox balance, activating the NFE2L2 pathway, but inactivating the NF-κB inflammatory and caspase/Bcl2 apoptotic pathways.
